Transcription factor: ISL1 (ISL LIM homeobox 1)
Species: Homo sapiens
Database: TRRUST v2
Content: regulatory links found by sentence-based text mining and checked by hand

Activated targets (1):
- MEF2C (myocyte enhancer factor 2C): PMID 23152444

Targets, direction not stated (2):
- FGF10 (fibroblast growth factor 10): PMID 22303449
- GCG (glucagon): PMID 21824252
